Candidate Homo sapiens genes, from OCR of the figure and alias matching: CAT, CBS, CARS2
Candidate Mus musculus genes, from OCR of the figure and alias matching: Cat, Mp, Cbs, H2-S, hs, Cars2

Caption: Enzymatic biosynthesis and oxidative pathway of hydrogen sulfide (H2S). The biosynthesis of H2S was mediated by CBS, CSE, and 3-MST. The major substrates are homocysteine and L-cysteine. Persulfide and polysulfides reduced in mitochondria also generate H2S. H2S can be oxidized by SQR, SD, and ST, which are mitochondrial inner membrane-anchored enzymes, to form sulfate and deprived from the organism. CBS: cystathionine β-synthase; CSE, cystathionine γ-lyase; CAT, cysteine aminotransferase; CoQ, coenzyme Q; CARS, cysteinyl-tRNA synthetases; 3-MST, 3-mercaptopyruvate; MST, 3-mercaptopyruvate sulfurtransferase; α-KG, α-ketoglutarate; SQR, sulfide quinone reductase; SD, sulfur dioxygenase; ST, sulfur transferase.
Paper: The role of sulfur compounds in chronic obstructive pulmonary disease. Simin Jiang, et al. Front Mol Biosci. 2022;9:928287. PMC9626809, F1
Pathway figure: Sulfur compounds in chronic obstructive pulmonary disease
